Tex15 (MGI:MGI:1934816)
GO-CAM causal activity model. Organism: Mus musculus.

Annotated activities:
- Tex15 acts causally upstream of or within male meiotic nuclear division (occurs in testis) [PMID 18283110]
- Tex15 acts causally upstream of or within regulation of protein localization [PMID 18283110]
- Tex15 acts causally upstream of or within male genitalia development (results in development of testis) [PMID 18283110]
- Tex15 acts causally upstream of or within homeostasis of number of cells within a tissue (acts on population of male germ cell) [PMID 18283110]
- Tex15 acts causally upstream of or within protein localization to chromosome (occurs in spermatocyte) [PMID 18283110]
- Tex15 acts causally upstream of or within fertilization [PMID 18283110]
- Tex15 acts causally upstream of or within spermatogenesis (occurs in testis) [PMID 18283110]
- Tex15 acts causally upstream of or within homologous chromosome pairing at meiosis (occurs in spermatocyte) [PMID 18283110]
- Tex15 acts causally upstream of or within synaptonemal complex assembly (occurs in spermatocyte) [PMID 18283110]
- Tex15 acts causally upstream of or within regulation of double-strand break repair via homologous recombination [PMID 18283110]